EC 3.1.1.117: (4-O-methyl)-D-glucuronate---lignin esterase (BRENDA) (part 2 of 5)

Biely, P. Microbial glucuronoyl esterases 10 years after discovery (2016), Appl. Environ. Microbiol., 82, 7014-7018 .
Organisms: Phanerochaete carnosa, Phanerochaete carnosa HHB-10118-sp, Phanerodontia chrysosporium, Phanerodontia chrysosporium ATCC MYA-4764, Phanerodontia chrysosporium FGSC 9002, Phanerodontia chrysosporium RP-78, Podospora anserina, Podospora anserina ATCC MYA-4624, Podospora anserina DSM 980, Podospora anserina S, Ruminococcus flavefaciens, Schizophyllum commune, Schizophyllum commune FGSC 9210, Schizophyllum commune H4-8, Sodiomyces alcalophilus, Teredinibacter turnerae, Teredinibacter turnerae ATCC 39867, Teredinibacter turnerae T7901, Thermothelomyces thermophilus, Thermothelomyces thermophilus ATCC 42464, Thermothelomyces thermophilus BCRC 31852, Thermothelomyces thermophilus DSM 1799, Trichoderma reesei, Trichoderma reesei QM6a
Function: evolution (the glucuronoyl esterases evolve for hydrolysis of the ester linkages between 4-O-methyl-D-glucuronic acid of plant glucuronoxylans and lignin alcohols, one of the crosslinks in the plant cell walls) [Trichoderma reesei, Podospora anserina, Ruminococcus flavefaciens, Schizophyllum commune, Phanerodontia chrysosporium, Teredinibacter turnerae]; evolution (the enzyme belongs to the family of carbohydrate esterases (CE15). The glucuronoyl esterases (GEs) evolved for hydrolysis of the ester linkages between 4-O-methyl-D-glucuronic acid of plant glucuronoxylans and lignin alcohols, one of the crosslinks in the plant cell walls. Basidiomycetes have on average more genes in CE15 than do aspergilli, uneven GE gene distribution in microbial wood decay. Phylogenetic tree of confirmed and putative GEs, acetylxylan esterases, feruloyl esterases, and pectin methyl esterases, overview) [Thermothelomyces thermophilus, Trichoderma reesei, Podospora anserina, Schizophyllum commune, Sodiomyces alcalophilus]; evolution (the enzyme belongs to the family of carbohydrate esterases (CE15). The glucuronoyl esterases (GEs) evolved for hydrolysis of the ester linkages between 4-O-methyl-D-glucuronic acid of plant glucuronoxylans and lignin alcohols, one of the crosslinks in the plant cell walls. In Teredinibacter turnerae, a shipworm gut bacterium, GE is connected with endo-beta-1,4-xylanase of glycoside hydrolase (GH) family 11. Phylogenetic tree of confirmed and putative GEs, acetylxylan esterases, feruloyl esterases, and pectin methyl esterases, overview) [Teredinibacter turnerae]; evolution (the enzyme belongs to the family of carbohydrate esterases (CE15). The glucuronoyl esterases (GEs) evolved for hydrolysis of the ester linkages between 4-O-methyl-D-glucuronic acid of plant glucuronoxylans and lignin alcohols, one of the crosslinks in the plant cell walls. In the bacterium Ruminococcus flavefaciens, GE occurs in a bifunctional enzyme in combination with a catalytic module of an acetylxylan esterase. Phylogenetic tree of confirmed and putative GEs, acetylxylan esterases, feruloyl esterases, and pectin methyl esterases, overview) [Ruminococcus flavefaciens]; evolution (the enzyme belongs to the family of carbohydrate esterases (CE15). The glucuronoyl esterases (GEs) evolved for hydrolysis of the ester linkages between 4-O-methyl-D-glucuronic acid of plant glucuronoxylans and lignin alcohols, one of the crosslinks in the plant cell walls. The genome of the white-rot fungus and also the genome of its close relative Phanerochaete carnosa each contain three GE genes, two of which code for CBM-containing enzymes. The majority of the genomes of white-rot fungi contain two GE genes, whereas the genomes of brown-rot fungi contain usually only one CE15 gene. Basidiomycetes have on average more genes in CE15 than do aspergilli, uneven GE gene distribution in microbial wood decay. Phylogenetic tree of confirmed and putative GEs, acetylxylan esterases, feruloyl esterases, and pectin methyl esterases, overview) [Phanerodontia chrysosporium]; evolution (the enzyme belongs to the family of carbohydrate esterases (CE15). The glucuronoyl esterases (GEs) evolved for hydrolysis of the ester linkages between 4-O-methyl-D-glucuronic acid of plant glucuronoxylans and lignin alcohols, one of the crosslinks in the plant cell walls. The genome of the white-rot fungus and also the genome of its close relative Phanerochaete chrysosporium each contain three GE genes, two of which code for CBM-containing enzymes. The majority of the genomes of white-rot fungi contain two GE genes, whereas the genomes of brown-rot fungi contain usually only one CE15 gene. Basidiomycetes have on average more genes in CE15 than do aspergilli, uneven GE gene distribution in microbial wood decay. Phylogenetic tree of confirmed and putative GEs, acetylxylan esterases, feruloyl esterases, and pectin methyl esterases, overview) [Phanerochaete carnosa]; evolution (the enzyme belongs to the family of carbohydrate esterases (CE15). The glucuronoyl esterases (GEs) evolved for hydrolysis of the ester linkages between 4-O-methyl-D-glucuronic acid of plant glucuronoxylans and lignin alcohols, one of the crosslinks in the plant cell walls. The genome of the white-rot fungus and also the genome of its close relative Phanerochaete chrysosporium each contain three GE genes, two of which code for CBM-scontaining enzymes. The majority of the genomes of white-rot fungi contain two GE genes, whereas the genomes of brown-rot fungi contain usually only one CE15 gene. Basidiomycetes have on average more genes in CE15 than do aspergilli, uneven GE gene distribution in microbial wood decay. Phylogenetic tree of confirmed and putative GEs, acetylxylan esterases, feruloyl esterases, and pectin methyl esterases, overview) [Phanerochaete carnosa]
Function: metabolism (Phanerochaete chrysosporium produces two enzyme forms, one without (GE2) and one with (GE1) the CBM1 module. Expression of genes encoding GE1 and GE2 isozymes appears to be mediated by different forms of regulatory control) [Phanerodontia chrysosporium]; three-dimensional structure determination and analysis, the structure has an alpha/beta-hydrolase fold with an overall alphabetaalpha-sandwich architecture. The twisted beeta-sheet is sandwiched between two layers of alpha-helices with the catalytic triad Ser-His-Glu exposed on the protein surface [Thermothelomyces thermophilus, Trichoderma reesei]; physiological function (the enzyme plays an important role in microbial breakdown of plant cell walls. The microbial enzyme hydrolyses the ester linkages between 4-O-methyl-D-glucuronic acid of plant glucuronoxylans and lignin alcohols, one of the crosslinks in the plant cell walls) [Trichoderma reesei, Podospora anserina, Ruminococcus flavefaciens, Schizophyllum commune, Phanerodontia chrysosporium, Teredinibacter turnerae]; physiological function (glucuronoyl esterases (GEs) catalyze the hydrolysis of the ester linkages between 4-O-methyl-D-glucuronic acid of plant glucuronoxylans and lignin alcohols, one of the crosslinks in the plant cell walls. They have catalytic properties on artificial substrates and positive effect on enzymatic saccharification of plant biomass. The enzyme plays an important role in plant cell wall degradation) [Thermothelomyces thermophilus, Trichoderma reesei, Podospora anserina, Ruminococcus flavefaciens, Schizophyllum commune, Sodiomyces alcalophilus, Phanerochaete carnosa, Phanerodontia chrysosporium, Teredinibacter turnerae]
Expression: expression of genes encoding GE1 and GE2 isozymes appears to be mediated by different forms of regulatory control [Phanerodontia chrysosporium]
Variants: S217A (site-directed mutagenesis, mutation of thee catalytic serine, inactive mutant) [Thermothelomyces thermophilus]
Subunits: multidomain structures of glucuronoyl esterases (GEs) [Thermothelomyces thermophilus, Trichoderma reesei, Podospora anserina, Ruminococcus flavefaciens, Schizophyllum commune, Sodiomyces alcalophilus, Phanerochaete carnosa, Teredinibacter turnerae]; multidomain structures of glucuronoyl esterases (GEs), Phanerochaete chrysosporium produces two enzyme forms, one without (GE2) and one with (GE1) the CBM1 module. The catalytic domains of the GEs are almost identical [Phanerodontia chrysosporium]
Cloning: gene cip2, the enzyme is homologously overexpressed using a cellobiohydrolase promoter and secreted to the growth medium [Trichoderma reesei]
Purification: recombinant Cip2 from cell growth medium [Trichoderma reesei]
Application: biotechnology (glucuronoyl esterases are interesting candidates for biotechnological applications in plant biomass processing and genetic modification of plants) [Thermothelomyces thermophilus, Trichoderma reesei, Podospora anserina, Ruminococcus flavefaciens, Schizophyllum commune, Sodiomyces alcalophilus, Phanerochaete carnosa, Phanerodontia chrysosporium, Teredinibacter turnerae]
Names used: 4-O-methyl-glucuronoyl methylesterase (UniProt) [Ruminococcus flavefaciens, Phanerochaete carnosa]; 4-O-methyl-glucuronoyl methylesterase 1 [Phanerodontia chrysosporium]; 4-O-methyl-glucuronoyl methylesterase 1 (UniProt) [Sodiomyces alcalophilus]; 4-O-methyl-glucuronoyl methylesterase 2 [Phanerodontia chrysosporium]; carbohydrate esterase family 15 protein (UniProt) [Phanerochaete carnosa]; CesA [Ruminococcus flavefaciens]; Cip2 [Trichoderma reesei]; GCE (UniProt) [Phanerochaete carnosa]; GE1 [Podospora anserina, Sodiomyces alcalophilus, Phanerodontia chrysosporium]; Ge2 [Phanerodontia chrysosporium]; glucuronoyl esterase [Thermothelomyces thermophilus, Trichoderma reesei, Podospora anserina, Ruminococcus flavefaciens, Schizophyllum commune, Sodiomyces alcalophilus, Phanerochaete carnosa, Phanerodontia chrysosporium, Teredinibacter turnerae]; glucuronoyl esterase 1 [Sodiomyces alcalophilus, Phanerodontia chrysosporium]; glucuronoyl esterase 2 [Phanerodontia chrysosporium]; cf. EC 3.1.1.72 [Ruminococcus flavefaciens]; PHACADRAFT_157044 (locus name) [Phanerochaete carnosa]; PHACADRAFT_247750 (locus name) [Phanerochaete carnosa]; TERTU_0517 [Teredinibacter turnerae]

Hüttner, S.; Klaubauf, S.; de Vries, R.; Olsson, L. Characterisation of three fungal glucuronoyl esterases on glucuronic acid ester model compounds (2017), Appl. Microbiol. Biotechnol., 101, 5301-5311 .
Organisms: Lentithecium fluviatile, Phanerodontia chrysosporium, Phanerodontia chrysosporium RP-78, Phanerodontia chrysosporium ATCC MYA-4764, Phanerodontia chrysosporium FGSC 9002, Schizophyllum commune, Schizophyllum commune H4-8, Sodiomyces alcalophilus, Wolfiporia cocos, Wolfiporia cocos MD-104
Protein: e_gw1.18.61.1 (P0CT87) (e_gw1.18.61.1 (P0CT87): Sporotrichum pruinosum) [Phanerodontia chrysosporium, Phanerodontia chrysosporium RP-78]; e_gw1.18.61.1 (P0CT87) (Sporotrichum pruinosum) [Phanerodontia chrysosporium ATCC MYA-4764, Phanerodontia chrysosporium FGSC 9002]; SCHCODRAFT_238770 (D8QLP9) [Schizophyllum commune, Schizophyllum commune H4-8]; A0A1D8EJG8 (A0A1D8EJG8: Acremonium alcalophilum) [Sodiomyces alcalophilus]; WOLCODRAFT_23632 (P0CU53) [Wolfiporia cocos, Wolfiporia cocos MD-104]
Natural substrates and products: in nature, the enzyme hydrolyses ester bonds between aliphatic alcohols in lignin and the 4-O-methyl-D-glucuronic acid side chains of xylan [Schizophyllum commune, Sodiomyces alcalophilus, Phanerodontia chrysosporium, Wolfiporia cocos, Lentithecium fluviatile, Phanerodontia chrysosporium ATCC MYA-4764, Phanerodontia chrysosporium FGSC 9002, Wolfiporia cocos MD-104, Schizophyllum commune H4-8, Phanerodontia chrysosporium RP-78]
Substrates and products: allyl glucuronic acid + H2O -> prop-2-en-1-ol + glucuronic acid (activity is about 20% compared to the activity with benzyl glucuronic acid) [Sodiomyces alcalophilus]; allyl glucuronic acid + H2O -> prop-2-en-1-ol + glucuronic acid (activity is about 30% compared to the activity with benzyl glucuronic acid) [Phanerodontia chrysosporium, Phanerodontia chrysosporium ATCC MYA-4764, Phanerodontia chrysosporium FGSC 9002, Phanerodontia chrysosporium RP-78]; allyl glucuronic acid + H2O -> prop-2-en-1-ol + glucuronic acid (activity is about 80% compared to the activity with benzyl glucuronic acid) [Wolfiporia cocos, Wolfiporia cocos MD-104]; allyl-D-glucuronate + H2O -> prop-2-en-1-ol + glucuronic acid [Phanerodontia chrysosporium, Phanerodontia chrysosporium ATCC MYA-4764, Phanerodontia chrysosporium FGSC 9002, Phanerodontia chrysosporium RP-78]; allyl-D-glucuronate + H2O -> prop-2-en-1-ol + glucuronic acid (low activity) [Sodiomyces alcalophilus]; allyl-D-glucuronate + H2O -> prop-2-en-1-ol + glucuronic acid (high activity) [Wolfiporia cocos, Wolfiporia cocos MD-104]; allyl-D-glucuronate + H2O -> prop-2-en-1-ol + glucuronic acid (moderate activity) [Schizophyllum commune, Lentithecium fluviatile, Schizophyllum commune H4-8]; benzyl glucuronic acid + H2O -> benzyl alcohol + glucuronic acid [Sodiomyces alcalophilus, Phanerodontia chrysosporium, Wolfiporia cocos, Phanerodontia chrysosporium ATCC MYA-4764, Phanerodontia chrysosporium FGSC 9002, Wolfiporia cocos MD-104, Phanerodontia chrysosporium RP-78]; benzyl-D-glucuronate + H2O -> benzyl alcohol + D-glucuronic acid [Phanerodontia chrysosporium]; benzyl-D-glucuronate + H2O -> benzyl alcohol + D-glucuronic acid (best substrate) [Schizophyllum commune, Sodiomyces alcalophilus, Wolfiporia cocos, Lentithecium fluviatile, Schizophyllum commune H4-8]; methyl glucuronic acid + H2O -> methanol + glucuronic acid (activity is about 10% compared to the activity with benzyl glucuronic acid) [Phanerodontia chrysosporium, Phanerodontia chrysosporium ATCC MYA-4764, Phanerodontia chrysosporium FGSC 9002, Phanerodontia chrysosporium RP-78]; methyl glucuronic acid + H2O -> methanol + glucuronic acid (activity is about 15% compared to the activity with benzyl glucuronic acid) [Wolfiporia cocos, Wolfiporia cocos MD-104]; methyl glucuronic acid + H2O -> methanol + glucuronic acid (activity isabout 5% compared to the activity with benzyl glucuronic acid) [Sodiomyces alcalophilus]; methyl-D-glucuronate + H2O -> methanol + glucuronic acid [Phanerodontia chrysosporium]; methyl-D-glucuronate + H2O -> methanol + glucuronic acid (very low activity) [Sodiomyces alcalophilus]; methyl-D-glucuronate + H2O -> methanol + glucuronic acid (low activity) [Schizophyllum commune, Wolfiporia cocos, Lentithecium fluviatile, Schizophyllum commune H4-8]
KM: Michaelis-Menten kinetics [Sodiomyces alcalophilus, Phanerodontia chrysosporium, Wolfiporia cocos]; 1.7 mM for benzyl glucuronic acid (pH 6.0, 35°C) [Sodiomyces alcalophilus]; 1.7 mM for benzyl-D-glucuronate (pH 6.0, 35°C, recombinant enzyme) [Sodiomyces alcalophilus]; 2.9 mM for benzyl glucuronic acid (pH 6.0, 35°C) [Wolfiporia cocos]; 2.9 mM for benzyl-D-glucuronate (pH 6.0, 35°C, recombinant enzyme) [Phanerodontia chrysosporium]; 3.4 mM for benzyl glucuronic acid (pH 6.0, 35°C) [Phanerodontia chrysosporium]; 3.4 mM for benzyl-D-glucuronate (pH 6.0, 35°C, recombinant enzyme) [Wolfiporia cocos]
kcat: 0.37 s-1 for benzyl glucuronic acid (pH 6.0, 35°C) [Wolfiporia cocos]; 0.37 s-1 for benzyl-D-glucuronate (pH 6.0, 35°C, recombinant enzyme) [Phanerodontia chrysosporium]; 0.79 s-1 for benzyl glucuronic acid (pH 6.0, 35°C) [Sodiomyces alcalophilus]; 0.79 s-1 for benzyl-D-glucuronate (pH 6.0, 35°C, recombinant enzyme) [Sodiomyces alcalophilus]; 1.45 s-1 for benzyl glucuronic acid (pH 6.0, 35°C) [Phanerodontia chrysosporium]; 1.45 s-1 for benzyl-D-glucuronate (pH 6.0, 35°C, recombinant enzyme) [Wolfiporia cocos]
kcat/KM: 0.128 mM-1 s-1 for benzyl-D-glucuronate (pH 6.0, 35°C, recombinant enzyme) [Phanerodontia chrysosporium]; 0.427 mM-1 s-1 for benzyl-D-glucuronate (pH 6.0, 35°C, recombinant enzyme) [Wolfiporia cocos]; 0.465 mM-1 s-1 for benzyl-D-glucuronate (pH 6.0, 35°C, recombinant enzyme) [Sodiomyces alcalophilus]
Function: evolution (glucuronoyl esterases (GEs) are members of the carbohydrate esterase 15 family (CE15). Phylogenetic analysis, the evolutionary relationships of CE15 proteins are inferred by maximum likelihood method) [Schizophyllum commune, Sodiomyces alcalophilus, Phanerodontia chrysosporium, Wolfiporia cocos, Lentithecium fluviatile]
Localisation: the enzyme contains a signal peptide sequence, the cleavage site is between amino acids 17 and 18 for LfGE1, and between amino acids 16 and 17 for LfGE2 and LfGE3 [Lentithecium fluviatile]; the enzyme contains a signal peptide sequence, the cleavage site is between amino acids 18 and 19 [Schizophyllum commune]; the enzyme contains a signal peptide sequence, the cleavage site is between amino acids 19 and 20 [Sodiomyces alcalophilus, Phanerodontia chrysosporium, Wolfiporia cocos]
Post-translational modification: glycoprotein (AaGE1 does not contain the Asn-Xaa-Ser/Thr sequon that usually signifies an N-glycosylation site in eukaryotes, but the observed molecular weight of AaGE1 is about 10 kDa higher than calculated, which is due to a heavily O-glycosylated linker region between the CBM1 and the CE15 catalytic domain) [Sodiomyces alcalophilus]; glycoprotein (enzyme WcGE1 is predicted to contain between two and five sites of the Asn-Xaa-Ser/Thr sequon that usually signifies an N-glycosylation site in eukaryotes. WcGE1 has up to 5 N-glycans) [Wolfiporia cocos]; glycoprotein (PcGE1 does not contain the Asn-Xaa-Ser/Thr sequon that usually signifies an N-glycosylation site in eukaryotes, but the observed molecular weight of PcGE1 is about 10 kDa higher than calculated, which could be due to a heavily O-glycosylated linker region between the CBM1 and the CE15 catalytic domain) [Phanerodontia chrysosporium]
Subunits: x * 44200, recombinant His6-tagged enzyme, SDS-PAGE [Wolfiporia cocos]; x * 42800, recombinant His6-tagged enzyme, SDS-PAGE [Schizophyllum commune]; x * 44700, recombinant His6-tagged isozyme LfGE1, SDS-PAGE, x * 42100, recombinant His6-tagged isozyme LfGE2, SDS-PAGE, x * 43900, recombinant His6-tagged isozyme LfGE3, SDS-PAGE [Lentithecium fluviatile]; x * 50500, recombinant His6-tagged enzyme, SDS-PAGE [Phanerodontia chrysosporium]; x * 53100, recombinant His6-tagged enzyme, SDS-PAGE [Sodiomyces alcalophilus]
pH optimum: 6 (assay at) [Schizophyllum commune, Sodiomyces alcalophilus, Phanerodontia chrysosporium, Wolfiporia cocos, Lentithecium fluviatile]
Temperature optimum: 35 °C (assay at) [Schizophyllum commune, Sodiomyces alcalophilus, Phanerodontia chrysosporium, Wolfiporia cocos, Lentithecium fluviatile]
pI: 5.7 (sequence calculation) [Phanerodontia chrysosporium]
pH stability: 3 (1 week, about 15% loss of activity, glycine-NaOH buffer) [Wolfiporia cocos]; 3 (1 week, no loss of activity, glycine-NaOH buffer) [Phanerodontia chrysosporium]; 4 (1 week, about 20% loss of activity, glycine-NaOH buffer) [Phanerodontia chrysosporium]; 4 (1 week, about 35% loss of activity, glycine-NaOH buffer) [Wolfiporia cocos]; 5-11 (purified recombinant His6-tagged enzyme, 4°C, 1 week, over 80% activity remaining) [Sodiomyces alcalophilus]; 5 (1 week, about 25% loss of activity, glycine-NaOH buffer) [Phanerodontia chrysosporium]; 5 (1 week, about 40% loss of activity, glycine-NaOH buffer) [Wolfiporia cocos]; 6 (1 week, about 35% loss of activity, glycine-NaOH buffer) [Phanerodontia chrysosporium]; 6 (1 week, about 40% loss of activity, glycine-NaOH buffer) [Wolfiporia cocos]; 6-11 (1 week, stable) [Sodiomyces alcalophilus]; 7 (1 week, no loss of activity, Tris-HCl buffer) [Phanerodontia chrysosporium, Wolfiporia cocos]; 8 (1 week, about 15% loss of activity, Tris-HCl buffer) [Wolfiporia cocos]; 8 (1 week, no loss of activity, Tris-HCl buffer) [Phanerodontia chrysosporium]; 9 (1 week, about 15% loss of activity, Tris-HCl buffer) [Wolfiporia cocos]; 9 (1 week, complete loss of activity, Tris-HCl buffer) [Phanerodontia chrysosporium]
Thermal stability: 30 °C (6 h, no loss of activity) [Phanerodontia chrysosporium]; 30-40 °C (purified recombinant His6-tagged enzyme, pH 6.0, 6 h, loss of 20% activity) [Wolfiporia cocos]; 40 °C (6 h, about 20% loss of activity) [Wolfiporia cocos]; 40 °C (purified recombinant His6-tagged enzyme, pH 6.0, stable up to for 6 h) [Phanerodontia chrysosporium]; 50 °C (6 h, about 20% loss of activity) [Sodiomyces alcalophilus, Phanerodontia chrysosporium]; 50 °C (6 h, about 75% loss of activity) [Wolfiporia cocos]; 50 °C (purified recombinant His6-tagged enzyme, pH 6.0, 6 h, loss of 20% activity) [Sodiomyces alcalophilus, Phanerodontia chrysosporium]; 50 °C (purified recombinant His6-tagged enzyme, pH 6.0, 6 h, loss of 70% activity) [Wolfiporia cocos]; 60 °C (6 h, complete loss of activity) [Sodiomyces alcalophilus, Phanerodontia chrysosporium]; 60 °C (purified recombinant His6-tagged enzyme, pH 6.0, 6 h, inactivation) [Sodiomyces alcalophilus, Phanerodontia chrysosporium]; 70 °C (6 h, complete loss of activity) [Wolfiporia cocos]; 70 °C (purified recombinant His6-tagged enzyme, pH 6.0, 6 h, inactivation) [Wolfiporia cocos]
Cloning: heterologous expression in Pichia pastoris SMD1168H [Sodiomyces alcalophilus, Phanerodontia chrysosporium, Wolfiporia cocos]; phylogenetic analysis, recombinant expression of His-tagged enzyme in protease-deficient Pichia pastoris strain SMD1168H, subcloning in Escherichia coli strain DH5alpha [Schizophyllum commune, Phanerodontia chrysosporium, Wolfiporia cocos]; phylogenetic analysis, recombinant expression of His-tagged isozymes in protease-deficient Pichia pastoris strain SMD1168H, subcloning in Escherichia coli strain DH5alpha [Lentithecium fluviatile]; phylogenetic analysis, recombinant expression of His6-tagged enzyme in protease-deficient Pichia pastoris strain SMD1168H, subcloning in Escherichia coli strain DH5alpha [Sodiomyces alcalophilus]
Purification: recombinant enzyme [Sodiomyces alcalophilus, Phanerodontia chrysosporium, Wolfiporia cocos]; recombinant His6-tagged enzyme from Pichia pastoris strain SMD1168H by nickel affinity and anion exchange chromatography [Phanerodontia chrysosporium]; recombinant His6-tagged enzyme from Pichia pastoris strain SMD1168H by nickel affinity chromatography [Schizophyllum commune, Sodiomyces alcalophilus, Wolfiporia cocos]; recombinant His6-tagged isozymes from Pichia pastoris strain SMD1168H by nickel affinity chromatography [Lentithecium fluviatile]
Application: biofuel production (the enzyme is a promising candidate as auxiliary enzymes to improve saccharification of plant biomass) [Sodiomyces alcalophilus, Phanerodontia chrysosporium, Wolfiporia cocos]
Names used: 4-O-methyl-glucuronoyl methylesterase (UniProt) [Schizophyllum commune, Lentithecium fluviatile]; 4-O-methyl-glucuronoyl methylesterase 1 (UniProt) [Sodiomyces alcalophilus, Phanerodontia chrysosporium, Wolfiporia cocos]; AaGE1 [Sodiomyces alcalophilus]; fungal GE [Sodiomyces alcalophilus, Wolfiporia cocos]; fungal glucuronoyl esterase [Schizophyllum commune, Sodiomyces alcalophilus, Phanerodontia chrysosporium, Wolfiporia cocos, Lentithecium fluviatile]; GCE1 (UniProt) [Sodiomyces alcalophilus, Wolfiporia cocos]; glucuronoyl esterase [Schizophyllum commune, Sodiomyces alcalophilus, Phanerodontia chrysosporium, Wolfiporia cocos, Lentithecium fluviatile]; glucuronoyl esterase 1 (UniProt) [Sodiomyces alcalophilus, Phanerodontia chrysosporium, Wolfiporia cocos]; LfGE1 [Lentithecium fluviatile]; LfGE2 [Lentithecium fluviatile]; LfGE3 [Lentithecium fluviatile]; PcGE1 [Phanerodontia chrysosporium]; ScGE2 [Schizophyllum commune]; WcGE1 [Wolfiporia cocos]

Huynh, H.; Ishii, N.; Matsuo, I.; Arioka, M. A novel glucuronoyl esterase from Aspergillus fumigatus - the role of conserved Lys residue in the preference for 4-O-methyl glucuronoyl esters (2018), Appl. Microbiol. Biotechnol., 102, 2191-2201 .
Organisms: Aspergillus fumigatus, Aspergillus fumigatus ATCC MYA-4609
Protein: AFUA_6G14390 (Q4WL89) (AFUA_6G14390 (Q4WL89): i.e. Aspergillus fumigatus) [Aspergillus fumigatus, Aspergillus fumigatus ATCC MYA-4609]
Substrates and products: 3-(4-methoxyphenyl) propyl methyl 4-O-methyl-alpha-D-glucopyranosiduronate + H2O -> 3-(4-methoxyphenyl)propan-1-ol + methyl 4-O-methyl-alpha-D-glucopyranosiduronic acid [Aspergillus fumigatus, Aspergillus fumigatus ATCC MYA-4609]; 3-(4-methoxyphenyl) propyl methyl 4-O-methyl-alpha-D-glucopyranosiduronate + H2O -> methanol + 3-(4-methoxyphenyl) propyl 4-O-methyl-alpha-D-glucopyranosiduronate (the substrate mimics the ester linkage between lignin and hemicellulose) [Aspergillus fumigatus]; benzyl D-glucuronate + H2O -> benzyl alcohol + D-glucuronic acid [Aspergillus fumigatus, Aspergillus fumigatus ATCC MYA-4609]; benzyl D-glucuronate + H2O -> benzyl alcohol + glucuronic acid [Aspergillus fumigatus, Aspergillus fumigatus ATCC MYA-4609]; benzyl methyl 4-O-methyl-alpha-D-glucopyranosiduronate + H2O -> benzyl alcohol + methyl 4-O-methyl-alpha-D-glucopyranosiduronic acid [Aspergillus fumigatus, Aspergillus fumigatus ATCC MYA-4609]; benzyl methyl alpha-D-glucopyranosiduronate + H2O -> benzyl alcohol + methyl alpha-D-glucopyranosiduronic acid [Aspergillus fumigatus]; Lys209 plays an important role in the preference for the substrates containing 4-O-methyl group in the glucopyranose ring. The purified recombinant enzyme displays the ability to degrade the synthetic substrates mimicking the ester linkage between hemicellulose and lignin. Self-degradation of the substrates under high alkaline condition [Aspergillus fumigatus, Aspergillus fumigatus ATCC MYA-4609]
Metals and ions: Mg2+ (1 mM, increases activity) [Aspergillus fumigatus]; Mg2+ (activates at 1 mM) [Aspergillus fumigatus]; the enzyme is not affected by Zn2+ at 1 mM. AfGE activity is not affected by EDTA, indicating that this enzyme is not a metalloenzyme [Aspergillus fumigatus]
Activators (+): no significant effect by EDTA, glycerol, acetic anhydride, ascorbic acid, dimethyl sulfoxide, SDS, and urea at 10 mM [Aspergillus fumigatus]; Tween 80 (activates 2.3fold at 10 mM) [Aspergillus fumigatus]
Inhibitors (-): 2-mercaptoethanol (10 mM) [Aspergillus fumigatus]; Al3+ (1 mM, slight inhibition; slight inhibition at 1 mM) [Aspergillus fumigatus]; Ca2+ (1 mM, about 40% inhibition; about 40% inhibition at 1 mM) [Aspergillus fumigatus]; Cu2+ (1 mM, slight inhibition; slight inhibition at 1 mM) [Aspergillus fumigatus]; dithiothreitol (10 mM) [Aspergillus fumigatus]; Fe2+ (1 mM, slight inhibition; slight inhibition at 1 mM) [Aspergillus fumigatus]; Fe3+ (about 40% inhibition at 1 mM) [Aspergillus fumigatus]; Li+ (1 mM, slight inhibition; slight inhibition at 1 mM) [Aspergillus fumigatus]; Mn2+ (1 mM, slight inhibition; slight inhibition at 1 mM) [Aspergillus fumigatus]; AfGE activity is not affected by EDTA, indicating that this enzyme is not a metalloenzyme. No significant effect by glycerol, acetic anhydride, ascorbic acid, dimethyl sulfoxide, SDS, and urea at 10 mM; the enzyme is not affected by EDTA, indicating that this enzyme is not a metalloenzyme [Aspergillus fumigatus]; Ni2+ (1 mM, slight inhibition; about 40% inhibition at 1 mM) [Aspergillus fumigatus]; PMSF (10 mM) [Aspergillus fumigatus]
KM: 15.8 mM for 3-(4-methoxyphenyl) propyl methyl 4-O-methyl-alpha-D-glucopyranosiduronate (pH 5.0, 30°C) [Aspergillus fumigatus]; 16.4 mM for benzyl D-glucuronate (pH 5.0, 30°C) [Aspergillus fumigatus]; 23.7 mM for benzyl methyl 4-O-methyl-alpha-D-glucopyranosiduronate (pH 5.0, 30°C) [Aspergillus fumigatus]; 38 mM for benzyl methyl alpha-D-glucopyranosiduronate (pH 5.0, 30°C) [Aspergillus fumigatus]
kcat: 23.8 s-1 for benzyl D-glucuronate (pH 5.0, 30°C) [Aspergillus fumigatus]; 42.7 s-1 for benzyl methyl alpha-D-glucopyranosiduronate (pH 5.0, 30°C) [Aspergillus fumigatus]; 66.4 s-1 for benzyl methyl 4-O-methyl-alpha-D-glucopyranosiduronate (pH 5.0, 30°C) [Aspergillus fumigatus]; 67.1 s-1 for 3-(4-methoxyphenyl) propyl methyl 4-O-methyl-alpha-D-glucopyranosiduronate (pH 5.0, 30°C) [Aspergillus fumigatus]
kcat/KM: 1.12 mM-1 s-1 for benzyl methyl alpha-D-glucopyranosiduronate (pH 5.0, 30°C) [Aspergillus fumigatus]; 1.45 mM-1 s-1 for benzyl D-glucuronate (pH 5.0, 30°C) [Aspergillus fumigatus]; 2.8 mM-1 s-1 for benzyl methyl 4-O-methyl-alpha-D-glucopyranosiduronate (pH 5.0, 30°C) [Aspergillus fumigatus]; 4.24 mM-1 s-1 for 3-(4-methoxyphenyl) propyl methyl 4-O-methyl-alpha-D-glucopyranosiduronate (pH 5.0, 30°C) [Aspergillus fumigatus]
Function: evolution (glucuronoyl esterases (GEs) belong to the family 15 of carbohydrate esterases (CE15). Sequence comparison with enzyme Cip2 (UniProt ID G0RV93) from Hypocrea jecorina strain QM6a) [Aspergillus fumigatus]; role of conserved Lys209 residue in the preference for 4-O-methyl glucuronoyl esters, AfGE docking study and structure homology molecular modeling using the crystal structure of StGE2 S213A mutant docked with methyl 4-O-methyl-beta-D-glucopyranuronate (PDB ID 4G4J) as the template, overview [Aspergillus fumigatus]; physiological function (cellulose in plant cell walls is mainly covered by hemicellulose and lignin, and thus efficient removal of these components is thought to be a key step in the optimal utilization of lignocellulose. The carbohydrate esterase (CE) 15 family of glucuronoyl esterases (GEs), which cleave the linkages between the free carboxyl group of D-glucuronic acid in hemicellulose and the benzyl groups in lignin residues, can contribute to this process) [Aspergillus fumigatus]
Localisation: extracellular [Aspergillus fumigatus]
Post-translational modification: glycoprotein (the enzyme has two potential N-glycosylation sites) [Aspergillus fumigatus]
Variants: K209A (site-directed mutagenesis, the mutant shows altered substrate specificity compared to the wild-type enzyme) [Aspergillus fumigatus]; K209E (site-directed mutagenesis, the mutant shows altered substrate specificity compared to the wild-type enzyme) [Aspergillus fumigatus]; K209Q (site-directed mutagenesis, the mutant shows altered substrate specificity compared to the wild-type enzyme) [Aspergillus fumigatus]; K209R (site-directed mutagenesis, the mutant shows altered substrate specificity compared to the wild-type enzymethe mutant shows altered substrate specificity compared to the wild-type enzyme) [Aspergillus fumigatus]
Subunits: x * 44000, recombinant deglycosylated Myc-His-tagged enzyme AfGE, SDS-PAGE [Aspergillus fumigatus]
Molecular weight: 44000 Da (calculated, enzyme with a Myc-His tag added to the C-terminal end of AfGE by the fusion PCR) [Aspergillus fumigatus]
pH optimum: 5 [Aspergillus fumigatus]; 5 (recombinant enzyme) [Aspergillus fumigatus]
pH range: 4-8 (over 60% of maximal activity within this range, profile overview) [Aspergillus fumigatus]
Temperature optimum: 40 °C [Aspergillus fumigatus]; 40 °C (recombinant enzyme) [Aspergillus fumigatus]
Temperature range: 30-70 °C (30°C: about 80% of maximal activity, 70°C: about 60% of maximal activity) [Aspergillus fumigatus]; 30-65 °C (over 50% of maximal activity within this range, profile overview) [Aspergillus fumigatus]
pI: 6.1 (sequence calculation) [Aspergillus fumigatus]
pH stability: 3-9 (purified recombinant enzyme, 30°C, 30 min, over 40% of maximal activity remaining within this range, 80% at pH 5.0) [Aspergillus fumigatus]; 4 (30°C, 30 min, activity is significantly lost after pre-incubation in pHs lower than 4) [Aspergillus fumigatus]; 5-7 (30°C, 30 min, high stability) [Aspergillus fumigatus]; 8 (30°C, 30 min, activity is significantly lost after pre-incubation in pHs higher than 8) [Aspergillus fumigatus]
Thermal stability: 30-50 °C (30 min, pH 7.0, stable) [Aspergillus fumigatus]; 30-50 °C (purified recombinant enzyme, pH 7.0, 30 min, completely stable at) [Aspergillus fumigatus]; 60 °C (30 min, pH 7.0, about 30% loss of activity) [Aspergillus fumigatus]; 70 °C (30 min, pH 7.0, about 70% loss of activity) [Aspergillus fumigatus]; 70 °C (purified recombinant enzyme, pH 7.0, 30 min, loss of 60% activity) [Aspergillus fumigatus]
Cloning: gene Afu6g14390, recombinant expression of Myc-His-tagged enzyme AfGE in Aspergillus oryzae strain RIB40 from vector pUNA-AfGE-Myc-His under the control of a strong promoter of alpha-amylase (amyB), subcloning of the enzyme in Escherichia coli strain DH5alpha and of the vector in Aspergillus oryzae strain niaD300, the recombinant enzyme is secreted into the medium. Recombinant expression of wild-type and mutant enzymes in Pichia pastoris strain KM71H [Aspergillus fumigatus]; heterologously expressed in Aspergillus oryzae RIB40 strain (ATCC42149) under the control of a strong promoter of alpha-amylase (amyB) [Aspergillus fumigatus]
Purification: recombinant Myc-His-tagged enzyme AfGE from Aspergillus oryzae strain RIB40 by nickel affinity chromatography, and anion exchange chromatography [Aspergillus fumigatus]
Application: industry (the enzyme is a potentially industrially applicable enzyme due to its characteristic as a thermophilic enzyme with the favorable temperature of 40-50°C at pH 5) [Aspergillus fumigatus]
Names used: AfGE [Aspergillus fumigatus]; Afu6g14390 [Aspergillus fumigatus]; Cip2 [Aspergillus fumigatus]; glucuronoyl esterase [Aspergillus fumigatus]